Hepcidin as therapy for primary and secondary iron overload disorders: pre-clinical models and approaches
Modulation of hepcidin as therapy for primary and secondary iron overload disorders: pre-clinical models and approaches. Paul J. Schmidt, et al. Hematol Oncol Clin North Am. ;28(2):387-401. PMC3942790, F3

(A) Genetic ablation of the Hfe protein (Hfe−/−) leads to diminished hepcidin production and elevated iron uptake and distribution. Transgenic overexpression of hepcidin (B) greatly diminishes tissue iron loading and leads to a microcytic, hypochromic anemia. Application of supraphysiological amounts of BMP6 (C) initiates hepcidin production through stimulation of the Bmp/Hjv/Smad signaling pathway, leading to diminished available iron.

Text mining of the figure suggests these Homo sapiens genes: BMP6, HFE, HJV
